# p-Coumaroyl quinic acid
KEGG compound C12208
Also called: trans-5-O-(4-Coumaroyl)-D-quinate

[Properties]
Formula: C16H18O8
Exact mass: 338.1002
Mol weight: 338.31

[Reactions]
p-Coumaroyl quinic acid + [Reduced NADPH---hemoprotein reductase] + Oxygen <=> Chlorogenate + [Oxidized NADPH---hemoprotein reductase] + H2O (R04342, EC 1.14.14.96)
p-Coumaroyl-CoA + Quinate <=> CoA + p-Coumaroyl quinic acid (R07432, EC 2.3.1.133)

[Pathways]
Phenylpropanoid biosynthesis (map00940)
Flavonoid biosynthesis (map00941)
Stilbenoid, diarylheptanoid and gingerol biosynthesis (map00945)
Biosynthesis of secondary metabolites (map01110)

[Cross-references]
PubChem: 14353
ChEBI: 15937
KNApSAcK: C00029511
J-GLOBAL: J93.937D
